# glpTQ

Organism: Bacillus subtilis 168
Source: DBTBS 4.1

Genes
Genes Synonyms Direction Genome position Function COG ID
glpT ybeE - 233994..235328 COG2271G
glpQ ybeD - 233014..233895 COG0584C

Operon evidence: Northern blotting (2.6 kb transcript)
Reference: Nilsson RP, et al. (1994), Antelmann H, et al. (2000)
Comments: The internal promoter in front of glpQ, leading to a 1.1 kb transcript. Transcriptional terminatation at the stem-loop downstream of the glpT promoter is thought to be alleviated by GlpP binding to the ribosomal antiterminator (RAT) sequence in the presence of glycerol-3-phosphate.

Promoters

Binding factor Regulation Location Absolute position Binding seq.(cis-element) Experimental evidence
GlpP Positive +27:+49 235435..235457 TTGGATGGAGATGAGGAGAGCCA Nilsson RP, et al. (1994): HM
SigA Promoter -45:+18 235466..235528 GAAAATTACCCGTTTACATTCGCTCCGGACTATGATAATTTAAGAAAGCGCTATCATGATAAG Nilsson RP, et al. (1994): S1
PhoP Positive -65:-16 233944..233993 GAAAGACACATAAAAGATTAATAGTTTTCCAACACGCCGTTTACATCCGT Antelmann H, et al. (2000): NB DB 2D-PAGE
Allenby NE, et al. (2005): DB AR
SigA Promoter -46:+10 233919..233974 AATAGTTTTCCAACACGCCGTTTACATCCGTTTTTTATTATGAAAGACAGGTAGTG Antelmann H, et al. (2000): NB PE

Terminator

Terminator sequence Absolute position Position from stop codon Free energy [kcal/mol] Downstream of
GAATCCAACCCCTTTTGACAAGGGGTGTTTTCTGGCTCTTTT
       >>>>>>>     <<<<<<<
235408..235426
-1432..-1414
-12.8
glpT
AAAAACCTTGCGACAACTATCGCAAGGTTTTCTTCTATATTT
     >>>>>>>>      <<<<<<<<
232982..233003
11..32
-14.1
glpQ
